Ligand: CDC37
Organism: Homo sapiens
Protein name: Hsp90 co-chaperone Cdc37

Receptors in cell-cell communication lists:
1. ERBB2 (Receptor tyrosine-protein kinase erbB-2): listed by Cellinker (via LIANA)